Pathway figure: Metabolism of proline and proposed additional transporter function of SLC25A22
Paper: Mutations in SLC25A22: hyperprolinaemia, vacuolated fibroblasts and presentation with developmental delay. Emma S. Reid, et al. J Inherit Metab Dis. 2017;40(3):385-394. PMC5393281, F3
Candidate Homo sapiens genes, from OCR of the figure and alias matching: SLC25A22, PYCR1, BEX3

Caption: Metabolism of proline and proposed additional transporter function of SLC25A22. Pathway showing the synthesis, degradation and interconversions of proline, P5C and related compounds within the mitochondria. 1, proline dehydrogenase; 2, P5C reductase; 3, ornithine δ-aminotransferase; 4, P5C synthase; 5, P5C dehydrogenase; 6, non-enzymatic; KA, keto-acid; AA, amino acid
